Text mining of the figure suggests these Homo sapiens genes: IKBKG, IKBKB, NFKBIA, CHUK

Caption: Detection of PAMPs by cell surface receptors triggers the onset of the NF-κB signaling cascade, leading to a chain of events involving protein modifications and degradations; ultimately, activated p65/p50 NF-κBs enter the nucleus to transcribe various inflammatory genes, including IL-8. EPEC/EHEC utilizes two distinct T3SS-dependent non-LEE effectors to subdue this response. This is accomplished by the coordinated targeting of upstream and downstream components of the NF-κB pathway by NleE and NleC, respectively. NleE, by an unknown mechanism, retards the activation of IKK, thus retaining p65/p50 in a complex with IκB. NleC digests activated p65 and to a lesser extent the IκB-bound p65, to decrease the amount of NF-κB available to enter the nucleus, hence reducing the overall host response to the infection.
Paper: NleC, a Type III Secretion Protease, Compromises NF-κB Activation by Targeting p65/RelA. Hilo Yen, et al. PLoS Pathog. 2010 Dec;6(12):e1001231. PMC3002990, F6
Pathway figure: NleC, a Type III Secretion Protease, Compromises NFKB Activation by Targeting p65/RelA
